Tryptamine (cpd00318) in ModelSEED biochemistry

formula C10H13N2, charge 1, mass 161.0; SMILES [NH3+]CCc1c[nH]c2ccccc12; InChIKey APJYDQYYACXCRM-UHFFFAOYSA-O

Synonyms: 2-(1H-indol-3-yl)ethanaminium; 3-(2-Aminoethyl)indole; 3-(2-aminoethyl)indole; tryptaminium cation; tryptaminium(1+)

KEGG C00398; MetaCyc TRYPTAMINE; ChEBI 57887; BiGG trypta

Formed in:
- L-Tryptophan + H+ => CO2 + Tryptamine (rxn00484, EC 4.1.1.105, 4.1.1.28)
- Tryptamine [inside] <=> Tryptamine [outside] (rxn32033)
- H2O + N-acetyltryptamine <=> Acetate + Tryptamine (rxn56263)
Consumed in:
- H2O + O2 + Tryptamine => NH3 + H2O2 + Indoleacetaldehyde (rxn01564, EC 1.4.3.22, 1.4.3.4)
- S-Adenosyl-L-methionine + Tryptamine <=> S-Adenosyl-homocysteine + H+ + N-Methyltryptamine (rxn01565, EC 2.1.1.49)
- Tryptamine + Secologanin => H2O + Strictosidine (rxn02655, EC 4.3.3.2)
- Tryptamine + Protoemetine => H2O + Deoxytubulosine (rxn04124)
- 2 S-Adenosyl-L-methionine + Tryptamine => 2 S-Adenosyl-homocysteine + Psilocin (rxn12124)
- Tryptamine => Physostigmine (rxn12126)
- Tryptamine => Harman (rxn12127)
- Tryptamine => Harmaline (rxn12128)
- NADPH + O2 + Tryptamine => H2O + NADP + N-Hydroxyl-tryptamine (rxn14082, EC 1.14.13.-)
- Tryptamine => Elaeagnine (rxn15739)
- O2 + H+ + Tryptamine + NADH-P-OR-NOP <=> H2O + Serotonin + NAD-P-OR-NOP (rxn25087, EC 1.14.13.-)
- Tryptamine => Harmalol (rxn25498)
- NADPH + O2 + H+ + Tryptamine => H2O + NADP + Serotonin (rxn37361, EC 1.14.13.-)
- NADH + O2 + H+ + Tryptamine => H2O + NAD + Serotonin (rxn37362, EC 1.14.13.-)
- NADPH + O2 + Tryptamine => H2O + NADP (rxn45221)
- O2 + Tryptamine + Reduced flavin <=> H2O + H+ + Flavin + 4-hydroxytryptamine (rxn45712, EC 1.14.99.59)
- O2 + Tryptamine + Reduced flavin <=> H2O + H+ + Serotonin + Flavin (rxn46529)
- Tryptamine + Secologanate => H2O + (3alphaS,21S)-strictosidinate (rxn47563)
- O2 + 2 H+ + Tryptamine + Donor-H2 <=> H2O + Sulfur-Acceptors + 4-hydroxytryptamine (rxn49017)
- O2 + Tryptamine + reduced [NADPH--hemoprotein reductase] <=> H2O + H+ + Serotonin + oxidized [NADPH--hemoprotein reductase] (rxn53299)
- Acetyl-CoA + Tryptamine <=> CoA + H+ + N-acetyltryptamine (rxn56044)